Equation: 4-carboxy-2-hydroxymuconate semialdehyde hemiacetal + NADP(+) = 2-oxo-2H-pyran-4,6-dicarboxylate + NADPH + H(+)
Left side:
- 4-carboxy-2-hydroxymuconate semialdehyde hemiacetal [4-carboxy-2-hydroxymuconate semialdehyde hemiacetal(2−)]: CHEBI:61985; formula C7H4O6, charge -2; SMILES O=C([O-])C1=CC(O)OC(C(=O)[O-])=C1
- NADP(+) [NADP(3−)]: CHEBI:58349; formula C21H25N7O17P3, charge -3; SMILES NC(=O)c1ccc[n+]([C@@H]2O[C@H](COP(=O)([O-])OP(=O)([O-])OC[C@H]3O[C@@H](n4cnc5c(N)ncnc54)[C@H](OP(=O)([O-])[O-])[C@@H]3O)[C@@H](O)[C@H]2O)c1
Right side:
- 2-oxo-2H-pyran-4,6-dicarboxylate: CHEBI:58304; formula C7H2O6, charge -2; SMILES O=C([O-])c1cc(C(=O)[O-])oc(=O)c1
- NADPH [NADPH(4−)]: CHEBI:57783; formula C21H26N7O17P3, charge -4; SMILES NC(=O)C1=CN([C@@H]2O[C@H](COP(=O)([O-])OP(=O)([O-])OC[C@H]3O[C@@H](n4cnc5c(N)ncnc54)[C@H](OP(=O)([O-])[O-])[C@@H]3O)[C@@H](O)[C@H]2O)C=CC1
- H(+) [hydron]: CHEBI:15378; formula H, charge 1; SMILES [H+]
Reaction SMILES (left to right): O=C([O-])C1=CC(O)OC(C(=O)[O-])=C1.NC(=O)C1=CC=C[N+]([C@@H]2O[C@H](COP(=O)([O-])OP(=O)([O-])OC[C@H]3O[C@@H](N4C=NC5=C4N=CN=C5N)[C@H](OP(=O)([O-])[O-])[C@@H]3O)[C@@H](O)[C@H]2O)=C1>>O=C1C=C(C(=O)[O-])C=C(C(=O)[O-])O1.NC(=O)C1=CN([C@@H]2O[C@H](COP(=O)([O-])OP(=O)([O-])OC[C@H]3O[C@@H](N4C=NC5=C4N=CN=C5N)[C@H](OP(=O)([O-])[O-])[C@@H]3O)[C@@H](O)[C@H]2O)C=CC1.[H+]
Status: approved, chemically balanced.

Enzymes curated in Swiss-Prot (1 proteins, 1 organisms):
- Sphingobium sp. (strain NBRC 103272 / SYK-6): ligC (Q9KWL3; experimental; PMID:11073908)

Literature: PMID:528534, PMID:6841353, PMID:26671, PMID:3170510, PMID:11073908

Enzyme classification: EC 1.1.1.312, 2-hydroxy-4-carboxymuconate semialdehyde hemiacetal dehydrogenase
Gene Ontology function: GO:0050606 4-carboxy-2-hydroxymuconate semialdehyde hemiacetal dehydrogenase activity
Cross-references: MetaCyc 1.2.1.45-RXN; KEGG R04279
Rhea entry RHEA:29587.
